SRMS
Type: protein
Organism: Homo sapiens
Identifier: Q9H3Y6
Protein name: Tyrosine-protein kinase Srms

Targets:
- SRMS down-regulates the activity of FKBP4 by phosphorylation. PMID 34077419
- SRMS destabilizes FKBP5 by phosphorylation at Tyr54. PMID 34077419
- SRMS down-regulates the activity of MAP2K4 by phosphorylation at Tyr307, Tyr269. PMID 37020040
- SRMS acts, with unknown effect, on DOK1 by phosphorylation. PMID 23822091